MNXR155582: Diacylglycerol kinase(22:6(4Z,7Z,10Z,13Z,16Z,19Z)/20:5(5Z,8Z,11Z,14Z,17Z))

Reaction: 1,2-Diacyl-sn-glycerol(22:6(4Z,7Z,10Z,13Z,16Z,19Z)/20:5(5Z,8Z,11Z,14Z,17Z)) (MNXM1091585) + ATP (MNXM3) = 1-4,7,10,13,16,19-docosahexaenoyl-2-5,8,11,14,17-eicosapentaenoyl-sn-glycerol-3-phosphate (MNXM1093592) + ADP (MNXM40333)
Not balanced or not checked.
Compounds:
- 1,2-Diacyl-sn-glycerol(22:6(4Z,7Z,10Z,13Z,16Z,19Z)/20:5(5Z,8Z,11Z,14Z,17Z)) (MNXM1091585; biggM:12dgr226n3205n3)
- ATP (MNXM3; chebi:30616), C10H12N5O13P3, charge -4, SMILES NC1=NC=NC2=C1N=CN2[C@@H]1O[C@H](COP(=O)([O-])OP(=O)([O-])OP(=O)([O-])[O-])[C@@H](O)[C@H]1O
- 1-4,7,10,13,16,19-docosahexaenoyl-2-5,8,11,14,17-eicosapentaenoyl-sn-glycerol-3-phosphate (MNXM1093592; biggM:pa226n3205n3)
- ADP (MNXM40333; chebi:456216), C10H12N5O10P2, charge -3, SMILES NC1=NC=NC2=C1N=CN2[C@@H]1O[C@H](COP(=O)([O-])OP(=O)([O-])[O-])[C@@H](O)[C@H]1O

The same reaction in each source database:
- BiGG DAGK_DHA_EPA_c (Diacylglycerol kinase(22:6(4Z,7Z,10Z,13Z,16Z,19Z)/20:5(5Z,8Z,11Z,14Z,17Z))): ADP C10H12N5O10P2 + H+ + 1-4,7,10,13,16,19-docosahexaenoyl-2-5,8,11,14,17-eicosapentaenoyl-sn-glycerol-3-phosphate = ATP C10H12N5O13P3 + 1,2-Diacyl-sn-glycerol(22:6(4Z,7Z,10Z,13Z,16Z,19Z)/20:5(5Z,8Z,11Z,14Z,17Z))
